A mathematical model (Saccharomyces cerevisiae)

Compartments: cell (size 1) GO:0005622; medium (size 1) GO:0005576

Species
- glucose [cell]: symbol glc; initial 0.09675; CHEBI:17925
- glucose 1-phosphate [cell]: symbol g1p; initial 0.1; CHEBI:16077
- glucose 6-phosphate [cell]: symbol g6p; initial 2.675; CHEBI:17665
- trehalose [cell]: symbol trh; initial 0.05; CHEBI:16551
- trehalose 6-phosphate [cell]: symbol t6p; initial 0.02; CHEBI:18283
- UDP glucose [cell]: symbol udg; initial 0.7; CHEBI:18066
- ADP [cell]: symbol adp; initial 1.282; fixed; CHEBI:16761
- ATP [cell]: symbol atp; initial 2.525; fixed; CHEBI:15422
- diphosphate [cell]: symbol ppi; initial 0; fixed; CHEBI:18361
- fructose 6-phosphate [cell]: symbol f6p; initial 0.625; fixed; CHEBI:16084
- H+ [cell]: symbol h; initial 0; fixed; CHEBI:24636
- phosphate [cell]: symbol pho; initial 0; fixed; CHEBI:43474
- UDP [cell]: symbol udp; initial 0.2815; fixed; CHEBI:17659
- UTP [cell]: symbol utp; initial 0.6491; fixed; CHEBI:46398
- water [cell]: symbol h2o; initial 0; fixed; CHEBI:15377
- glucose [medium]: symbol glx; initial 100; fixed; CHEBI:17925

Reactions
1. G6P isomerase (biochemical reaction): glucose 6-phosphate [cell] <=> fructose 6-phosphate [cell]
   rate = cell * shock^heat * Vmax / Kg6p * (g6p - f6p / Keq) / (1 + g6p / Kg6p + f6p / Kf6p)
   with Vmax = 1071 mM per min, Kg6p = 1.4 mM, Kf6p = 0.29 mM, Keq = 0.3, shock = 1
   EC 5.3.1.9
2. glucose transport (transport): glucose [medium] <=> glucose [cell]
   rate = cell * shock^heat * Vmax * (glx - glc) / Kglc / (1 + (glx + glc) / Kglc + Ki * glx * glc / Kglc^2)
   with Vmax = 97.24 mM per min, Kglc = 1.1918 mM, Ki = 0.91, shock = 8
3. hexokinase (biochemical reaction): glucose [cell] + ATP [cell] => glucose 6-phosphate [cell] + ADP [cell] + H+ [cell]
   modifier: trehalose 6-phosphate [cell] (lowers the rate)
   rate = cell * shock^heat * Vmax / (Kglc * Katp) * (glc * atp - g6p * adp / Keq) / ((1 + glc / Kglc + g6p / Kg6p + t6p / Kit6p) * (1 + atp / Katp + adp / Kadp))
   with Vmax = 289.6 mM per min, Kglc = 0.08 mM, Katp = 0.15 mM, Kg6p = 30 mM, Kadp = 0.23 mM, Keq = 2000, Kit6p = 0.04 mM, shock = 8
   EC 2.7.1.1
4. phosphoglucomutase (biochemical reaction): glucose 6-phosphate [cell] <=> glucose 1-phosphate [cell]
   rate = cell * shock^heat * Vmax / Kg6p * (g6p - g1p / Keq) / (1 + g6p / Kg6p + g1p / Kg1p)
   with Vmax = 0.3545 mM per min, Kg6p = 0.05 mM, Kg1p = 0.023 mM, Keq = 0.1667, shock = 16
   EC 5.4.2.2
5. T6P phosphatase (biochemical reaction): trehalose 6-phosphate [cell] + water [cell] => trehalose [cell] + phosphate [cell]
   rate = cell * shock^heat * Vmax * t6p / Kt6p / (1 + t6p / Kt6p)
   with Vmax = 6.5 mM per min, Kt6p = 0.5 mM, shock = 18
   EC 3.1.3.12
6. T6P synthase (biochemical reaction): glucose 6-phosphate [cell] + UDP glucose [cell] => trehalose 6-phosphate [cell] + UDP [cell] + H+ [cell]
   rate = cell * activity * shock^heat * Vmax * g6p * udg / (Kg6p * Kudg) / ((1 + g6p / Kg6p) * (1 + udg / Kudg))
   with Vmax = 1.371 mM per min, Kg6p = 3.8 mM, Kudg = 0.886 mM, shock = 12, activity = 1
   EC 2.4.1.15
7. trehalase (biochemical reaction): trehalose [cell] + water [cell] => 2 glucose [cell]
   rate = cell * shock^heat * Vmax * trh / Ktrh / (1 + trh / Ktrh)
   with Vmax = 15.2 mM per min, Ktrh = 2.99 mM, shock = 6
   EC 3.2.1.28
8. UDP glucose phosphorylase (biochemical reaction): glucose 1-phosphate [cell] + UTP [cell] + H+ [cell] => UDP glucose [cell] + diphosphate [cell]
   rate = cell * shock^heat * Vmax * utp * g1p / (Kutp * Kg1p) / (Kiutp / Kutp + utp / Kutp + g1p / Kg1p + utp * g1p / (Kutp * Kg1p) + Kiutp / Kutp * udg / Kiudg + g1p * udg / (Kg1p * Kiudg))
   with Vmax = 36.82 mM per min, Kutp = 0.11 mM, Kiutp = 0.11 mM, Kg1p = 0.32 mM, Kiudg = 0.0035 mM, shock = 16
   EC 2.7.7.9

Rules and equations
- glc_change = log10(glc / glc_0)
- g1p_change = log10(g1p / g1p_0)
- g6p_change = log10(g6p / g6p_0)
- trh_change = log10(trh / trh_0)
- t6p_change = log10(t6p / t6p_0)
- udg_change = log10(udg / udg_0)

Parameters
heat = 0; glc_0 = 0.09765 mM; g1p_0 = 0.1 mM; g6p_0 = 2.675 mM; trh_0 = 0.05 mM; t6p_0 = 0.02 mM; udg_0 = 0.7 mM

Initial assignments
- glc = glc_0
- g1p = g1p_0
- g6p = g6p_0
- trh = trh_0
- t6p = t6p_0
- udg = udg_0

This is Smallbone2011_TrehaloseBiosynthesis (BioModels BIOMD0000000380).

Organism: Saccharomyces cerevisiae
Publication: PMID 21943906
Annotated as: GO:0005992

This model is from the article:
Building a Kinetic Model of Trehalose Biosynthesis in Saccharomyces cerevisiae.
Smallbone K, Malys N, Messiha HL, Wishart JA, Simeonidis E. Methods Enzymol. 2011;500:355-70. 21943906 ,
Abstract:
In this chapter, we describe the steps needed to create a kinetic model of a metabolic pathway based on kinetic data from experimental measurements and literature review. Our methodology is presented by utilizing the example of trehalose metabolism in yeast. The biology of the trehalose cycle is briefly reviewed and discussed.
This SBML model is made available under the Creative Commons Attribution-Share Alike 3.0 Unported Licence (see www.creativecommons.org ).